A compound

[Properties]
  Formula: C5H10O3
  Exact mass: 118.0630
  Mol weight: 118.13

[Reactions]
  Acetyl-CoA + this compound <=> Acetate + 5-Hydroxypentanoyl-CoA (R04057, EC 2.8.3.14)
  5-Valerolactone + H2O <=> this compound (R10980, EC 3.1.1.-)
  this compound + NAD+ <=> 5-Oxopentanoate + NADH + H+ (R10981, EC 1.1.1.-)

[Classification]
  Lipids > FA  Fatty acyls > FA01 Fatty Acids and Conjugates > FA0105 Hydroxy fatty acids

The compound described above: 5-Hydroxypentanoate
KEGG compound C02804
Also called: 5-Hydroxypentanoic acid

[Cross-references]
  CAS: 13392-69-3
  PubChem: 5754
  ChEBI: 16230 45564
  LIPIDMAPS: LMFA01050010
  PDB-CCD: SHO[PDBj]
  NIKKAJI: J140.264A
